Glycan: (GlcNAc)2 (Man)3 (Asn)1
KEGG glycan G12157

[Properties]
* Mass: 892.8 (Asn)
* Composition: (GlcNAc)2 (Man)3 (Asn)1

[Cross-references]
* CCSD
* GlyTouCan: G22768VO
* JCGGDB: JCGG-STR028882
